2-carboxy-1,4-naphthoquinol reductase (3-hydroxy-3-methylglutaryl-CoA transporter, ?, UniProt Z0Z000)

Organism: not recorded

Function
3-hydroxy-3-methylglutaryl-CoA transporter is a predicted transporter localized to the mitochondria inner membrane that is theorized to import 3-hydroxy-3-methylglutaryl-CoA into the mitochondrial matrix from the cytosol.

Reactions catalysed
1,4-dihydroxy-2-naphthoate + oxidized electron acceptor => 2-carboxy-1,4-naphthoquinone + reduced electron acceptor